Type: synthetic organic, approved drug

Targets:
- phosphodiesterase 1A [PDE1A] (inhibitor, inhibition, selective; pIC50 5.1; human; PMID 8557689)
- phosphodiesterase 1C [PDE1C] (inhibitor, inhibition, selective; pIC50 4.3; human; PMID 8557689)

Ligand: vinpocetine